Possible Homo sapiens genes, matched automatically to the figure's text: TSC2, TSC1, DEPTOR, RHEB, TFEB, ULK1

Caption: mTOR signaling during autophagy. mTOR has two complexes: mTORC1 and mTORC2, differentiated according to their activator proteins Raptor and Rictor. When activated, mTOR blocks ULK complex formation by phosphorylating it. ULK and PI3K complex formation marks the initiation of autophagy, followed by ATG-5, 12, and 16 binding on the phagophore membrane. This leads to LC3 translocation on the autophagosome membrane, which is required for fusion with lysosome and ultimately bacterial killing. Autophagy activating factors and pathways are denoted in black color and autophagy inhibitors are in red color letters and lines; mTOR activation leads to protein synthesis, nucleotide synthesis, cytoskeletal regulation and ion transport. These are denoted in blue color. Yellow color highlight denotes mycobacterial factors influencing autophagy.
Paper: Harnessing the mTOR Pathway for Tuberculosis Treatment. Pooja Singh, et al. Front Microbiol. 2018;9:70. PMC5797605, Figure 1
Pathway figure: mTOR signaling during autophagy
